MNXR106216: Resistance-Nodulation-Cell Division (RND)

Reaction: hydrogencarbonate (MNXM1094693) [side 1] + prostaglandin A1 (MNXM1108266) [side 2] + glutathione (MNXM490899) [side 1] = hydrogencarbonate (MNXM1094693) [side 2] + prostaglandin A1 (MNXM1108266) [side 1] + glutathione (MNXM490899) [side 2]
Mass and charge balanced. Transport between compartments.
Compounds:
- hydrogencarbonate (MNXM1094693; chebi:17544), CHO3, charge -1, SMILES [H]OC(=O)[O-]
- prostaglandin A1 (MNXM1108266; chebi:57398), C20H31O4, charge -1, SMILES CCCCC[C@H](O)/C=C/[C@H]1C=CC(=O)[C@@H]1CCCCCCC(=O)[O-]
- glutathione (MNXM490899; chebi:57925), C10H16N3O6S, charge -1, SMILES [NH3+][C@@H](CCC(=O)N[C@@H](CS)C(=O)NCC(=O)[O-])C(=O)[O-]
EC numbers: 2.A.60.1.2

The same reaction in each source database:
- BiGG r2319 (Resistance-Nodulation-Cell Division (RND)): Reduced glutathione [extracellular] + Bicarbonate [extracellular] + Prostaglandin A1(1-) [cytosol] = Reduced glutathione [cytosol] + Bicarbonate [cytosol] + Prostaglandin A1(1-) [extracellular]
- VMH r2319: Bicarbonate [cytosol] + Reduced glutathione [cytosol] + prostaglandin A1(1-) [extracellular] => Bicarbonate [extracellular] + Reduced glutathione [extracellular] + prostaglandin A1(1-) [cytosol]
